Pathway figure: The ethylene signaling pathway is composed of two modules which are mutually exclusive in their effects on the phenotype of the root cell
Paper: Information flow in plant signaling pathways. José Díaz. Plant Signal Behav. 2011 Mar;6(3):339-343. PMC3142412, F1
Text mining of the figure suggests these Homo sapiens genes: MAPK12, MAPK9, MAPK10, MAP2K3, MAPK13, ETF1, MAPK14, MAPK1, MAP2K7, MAP2K5, ARF4, MAP2K4, MAPK11, MAPK8, SLC31A1, MAP2K6, MAPK3

Caption: The ethylene signaling pathway is composed of two modules which are mutually exclusive in their effects on the phenotype of the root cell. The MAPK module promotes an auxin dependent phenotype due to the positive action of the CTR1 kinase on POLARIS expression. The ethylene module promotes an ethylene dependent phenotype due to the activation of ERF1. When the ethylene receptor is switched on (absence of ethylene) the MAPK module is activated and the ethylene module is inactivated. When the ethylene receptor is switched off by ethylene, the ethylene module is activated and the MAPK module is inactivated.
